Pyridoxal 5'-phosphate biosynthesis in Corynebacterium diphtheriae (strain ATCC 700971 / NCTC 13129 / Biotype gravis)

Class: Cofactor biosynthesis

Member: Pyridoxal 5'-phosphate synthase subunit PdxS, gene pdxS (DIP0227), UniProt P60800, EC 4.3.3.6
  aldehydo-D-ribose 5-phosphate + D-glyceraldehyde 3-phosphate + L-glutamine = pyridoxal 5'-phosphate + L-glutamate + phosphate + 3 H2O + H(+) [RHEA:31507]
  Evidence for the pathway: by sequence model
Member: Pyridoxal 5'-phosphate synthase subunit PdxT, gene pdxT (DIP0228), UniProt Q6NK10, EC 4.3.3.6, 3.5.1.2
  aldehydo-D-ribose 5-phosphate + D-glyceraldehyde 3-phosphate + L-glutamine = pyridoxal 5'-phosphate + L-glutamate + phosphate + 3 H2O + H(+) [RHEA:31507]
  L-glutamine + H2O = L-glutamate + NH4(+) [RHEA:15889]
  Function: Catalyzes the hydrolysis of glutamine to glutamate and ammonia as part of the biosynthesis of pyridoxal 5'-phosphate. The resulting ammonia molecule is channeled to the active site of PdxS.
  Evidence for the pathway: by sequence model
